Organism: Aliivibrio fischeri (strain MJ11) (Vibrio fischeri)

Sub-pathway: CMP-3-deoxy-D-manno-octulosonate from 3-deoxy-D-manno-octulosonate and CTP
Step 1 of 1: 3-deoxy-manno-octulosonate cytidylyltransferase, gene kdsB (VFMJ11_A0476), UniProt B5ETK7, EC 2.7.7.38
  3-deoxy-alpha-D-manno-oct-2-ulosonate + CTP = CMP-3-deoxy-beta-D-manno-octulosonate + diphosphate [RHEA:23448]
  Location: Cytoplasm
  Evidence for the pathway: by sequence model

Pathway: CMP-3-deoxy-D-manno-octulosonate biosynthesis (nucleotide-sugar biosynthesis) in Aliivibrio fischeri (strain MJ11) (Vibrio fischeri).
